# [3H]PSB603
Type: synthetic organic

Targets:
- A2B receptor [ADORA2B] (antagonist; pKd 9.4; human; PMID 19569717)
- A2B receptor [Adora2b] (antagonist; pKd 9.5; mouse; PMID 19569717)